# Cellobiose transport system
KEGG module M00206
Type: Structural complex Pathway ko02010 Brite ko02000 Comment Stoichiometry: 1:1:1:2 Substrate: Cellobiose [CPD: C00185 ], Cellotriose [CPD: C06219 ] Reference module
This entry has been withdrawn from the current release.

## Required orthologs, block by block
1) complex of cellobiose transport system substrate-binding protein (cebE, K10240) + cellobiose transport system permease protein (cebF, K10241) + cellobiose transport system permease protein (cebG, K10242) + cellobiose transport system ATP-binding protein (ABC.CEB.A, msiK, K10243)

## Logical definition
K10240+K10241+K10242+K10243
